MNXR184695: reaction in the MetaNetX namespace

Reaction: H2O2 = O2 + 2 e(-)
Not balanced or not checked.
Compounds:
- H2O2 (MNXM732620; chebi:16240), H2O2, charge 0, SMILES [H]OO[H]
- O2 (MNXM735438; chebi:15379), O2, charge 0, SMILES O=O
- e(-) (MNXM861; chebi:10545)

The same reaction in each source database:
- ModelSEED rxn42596: O2 + 2 H+ + 2 e- = H2O2
